Organism: Homo sapiens
Source: DisGeNet, disease

Members (5):
CYP27B1, IL1A, IL1B, IL6, TNF

Category: Polymyositis